Candidate Homo sapiens genes, from OCR of the figure and alias matching: STAT3, LRG1, SMAD5, SMAD1, ANGPT2, SMAD4, ENG

Caption: IL-6-dependent induction of LRG1 and proposed downstream angiopathic effector mechanisms. IL-6 induces LRG1 in endothelial cells, but not mural cells. LRG1 may then act in an autocrine loop on endothelial cells through the TGFβ receptor complex to activate canonical and non-canonical signalling that will modify endothelial cell function and induce vascular destabilising genes. In turn, the LRG1-mediated induction of angiocrine factors may result in indirect angiopathic effects on endothelial cells and mural cells. Alternatively, LRG1 may signal in a paracrine fashion directly on mural cells to drive destabilisation. Dashed lines with question marks represent speculative pathways. Created with Biorender.com.
Paper: Angiopathic activity of LRG1 is induced by the IL-6/STAT3 pathway. Athina Dritsoula, et al. Sci Rep. 2022;12:4867. PMC8938720, F6
Pathway figure: Angiopathic activity of LRG1 is induced by the IL-6/STAT3 pathway
